Gene cluster studied by experiment.
Organism: Mesoflavibacter profundi MTRN7
Genome: JAPFGC010000002.1, 2829899-2854950
Loci: OOZ35_13080-OOZ35_13155
Evidence: growth assay, RT-PCR
PMID: 37550707

Genes in order:

OOZ35_13080, 1-3045 (+): transporter, TC 1.B.14.6.1
OOZ35_13085, 3073-4635 (+): RagB/SusD family nutrient uptake outer membrane protein
OOZ35_13090, 4727-6274 (+): CAZyme, GH51_1
OOZ35_13095, 6286-7899 (+): CAZyme, GH43_4
OOZ35_13100, 7909-8904 (+): CAZyme, GH43_29
OOZ35_13105, 8910-9896 (+): CAZyme, GH43_5
OOZ35_13110, 9907-11868 (+): CAZyme, GH127
OOZ35_13115, 11899-13239 (+): transporter, TC 2.A.2.3.7
OOZ35_13120, 13241-14242 (+): CAZyme, GH43_26
OOZ35_13125, 14244-16262 (+): CAZyme, GH51_2
OOZ35_13130, 16327-18018 (+): ribulokinase
OOZ35_13135, 18002-18703 (+): L-ribulose-5-phosphate 4-epimerase
OOZ35_13140 (araA), 18715-20211 (+): L-arabinose isomerase
OOZ35_13145, 20240-21424 (+): galactose mutarotase
OOZ35_13150, 21444-23063 (+): transporter, TC 2.A.21.3.19
OOZ35_13155, 23130-25052 (-): CAZyme, GH97

Together, these records describe arabinan degradation locus of Mesoflavibacter profundi MTRN7 (PUL0716).